Crosstalk of the canonical NFKB pathway with other signaling processes
The complexity of NF-κB signaling in inflammation and cancer. Bastian Hoesel, et al. Mol Cancer. 2013;12:86-86. PMC3750319, Figure 5

Crosstalk of the canonical NF-κB pathway with other signaling processes. (A) Many different kinases can phosphorylate and activate the IKKα and IKKβ subunits of the IKK complex or can enhance NF-κB transcriptional activity. Important examples are glycogen synthase kinase 3β (GSK3β), Protein Kinase B (PKB or Akt), Protein Kinase R (PKR), Protein Kinase C (PKC), Mitogen-Activated Type 3-Protein Kinase 7 (MAP3K7 or TAK1), p38 MAP Kinases or c-Jun N-terminal kinases (JNKs). (B) Various transcription factors such as p53, Ets Related Gene (ERG) or Signal Transducer and Activator of Transcription 3 (STAT3) can influence the transcriptional activity of NF-κB or directly activate transcription of NF-κB target genes. (C) microRNAs (miRNAs) can be target genes of the NF-κB signaling pathways or can affect the expression of NF-κB family members or effector molecules of the NF-κB activation pathway. (D) Prominent target genes of the NF-κB signaling pathway include anti-apoptotic genes as the Baculoviral IAP repeat-containing proteins (BIRCs or cIAPs) and the B-cell lymphoma 2 gene (Bcl-2), cytokines such as Interleukin-1 (IL-1), IL-6, IL-8 and chemokine (C-C motif) ligand 2 (CCL2), adhesion factors including the Vascular Cell Adhesion Molecule 1 (VCAM-1) and the Intercellular Cell Adhesion Molecule 1 (ICAM-1). (E) Another layer of complexity of NF-κB signaling are positive and negative feedback mechanism. Examples for positive feedback molecules are the X-linked inhibitor of apoptosis protein (XIAP) as well as TNFα or IL-1. Important negative feedback circuits are generated by the NF-κB target genes IκBα, Cylindromatosis (CYLD) or A20.

Possible Homo sapiens genes, matched automatically to the figure's text: CYLD, XIAP, RELA, MIR224, STAT3, ERG, IL6, ICAM1, VCAM1
